Imiglucerase (USAN/INN)
KEGG drug D03020
Also called: Imiglucerase (genetical recombination) (JAN); Cerezyme (TN)

## Properties
Formula: C2532H3843N671O711S16
Exact mass: 55537.0717
Mol weight: 55571.74
Type: Peptide Enzyme replacement therapy product
Sequence: ARPCIPKSFG YSSVVCVCNA TYCDSFDPPT FPALGTFSRY ESTRSGRRME LSMGPIQANH TGTGLLLTLQ PEQKFQKVKG FGGAMTDAAA LNILALSPPA QNLLLKSYFS EEGIGYNIIR VPMASCDFSI RTYTYADTPD DFQLHNFSLP EEDTKLKIPL IHRALQLAQR PVSLLASPWT SPTWLKTNGA VNGKGSLKGQ PGDIYHQTWA RYFVKFLDAY AEHKLQFWAV TAENEPSAGL LSGYPFQCLG FTPEHQRDFI ARDLGPTLAN STHHNVRLLM LDDQRLLLPH WAKVVLTDPE AAKYVHGIAV HWYLDFLAPA KATLGETHRL FPNTMLFASE ACVGSKFWEQ SVRLGSWDRG MQYSHSIITN LLYHVVGWTD WNLALNPEGG PNWVRNFVDS PIIVDITKDT FYKQPMFYHL GHFSKFIPEG SQRVGLVASQ KNDLDAVALM HPDGSAVVVV LNRSSKDVPL TIKDPAVGFL ETISPGYSIH TYLWHRQ

## Efficacy
Lysosomal storage disease treatment, Enzyme replacement (glucocerebrosidase)

## Diseases
Gaucher disease

## Targets
GBA* [HSA_VAR:2629v1]

## Pathways of the targets
Other glycan degradation (hsa00511)
Sphingolipid metabolism (hsa00600)
Lysosome biogenesis (hsa04142)

## Networks
Sphingolipid degradation (nt06014)

## Classification
Anatomical Therapeutic Chemical (ATC) classification > A ALIMENTARY TRACT AND METABOLISM > A16 OTHER ALIMENTARY TRACT AND METABOLISM PRODUCTS > A16A OTHER ALIMENTARY TRACT AND METABOLISM PRODUCTS > A16AB Enzymes > A16AB02 Imiglucerase
USP drug classification > Genetic, Enzyme, or Protein Disorder: Replacement, Modifiers, Treatment > Imiglucerase
Therapeutic category of drugs in Japan > 3  Agents affecting metabolism > 39  Other agents affecting metabolism > 395  Enzyme preparations > 3959  Others
Target-based classification of drugs > Enzymes > Hydrolases (EC3) > Glycosidases > GBA* [HSA_VAR:2629v1]
New drug approvals in Europe [br08329.html] > European public assessment reports (EPAR) authorised medicine
Pharmacogenomic biomarkers [br08341.html] > Germline mutations in genetic disorder treatments

## Comment
Therapeutic category: 3959
ATC code: A16AB02
Product: D03020<JP/US>

## Cross-references
CAS: 154248-97-2
PubChem: 47205823
